Cell type: Parenchyma, corolla
Species: Nicotiana attenuata
Database: GreenCells
Tissue: corolla

Markers from single-cell data (mRNA) (576):
- LOC109214004 (dormancy-associated protein 1-like)
- LOC109233509 (thiosulfate sulfurtransferase 16, chloroplastic-like)
- LOC109206133 (NAC transcription factor 29-like)
- LOC109220405
- LOC109240502
- LOC109229011 (1-aminocyclopropane-1-carboxylate oxidase)
- LOC109230705
- LOC109207057
- LOC109233084
- LOC109228559
- LOC109218446
- LOC109232136
- LOC109206827
- LOC109207791
- LOC109215107
- LOC109215512
- LOC109209169
- LOC109223505
- LOC109208693
- LOC109228887 (fructose-bisphosphate aldolase 1, chloroplastic)
- LOC109233359
- A4A49_17457
- LOC109242072
- LOC109229256
- LOC109217130
- LOC109233078
- LOC109216257
- LOC109208912
- LOC109213586 (malate dehydrogenase, glyoxysomal)
- LOC109244499
- LOC109240441
- LOC109229114
- LOC109230969
- LOC109216551 (fructose-bisphosphate aldolase 1, chloroplastic-like)
- LOC109224816 (plastocyanin A'/A'')
- LOC109241525
- LOC109218084 (photosystem I reaction center subunit XI, chloroplastic-like)
- LOC109207817
- LOC109206692
- LOC109231214
- LOC109242558
- LOC109207032
- LOC109209139
- LOC109216691
- LOC109231355
- LOC109238041
- LOC109243046
- LOC109229475 (light-harvesting complex-like protein OHP1, chloroplastic)
- LOC109241133
- LOC109234510 (CBL-interacting serine/threonine-protein kinase 6-like)
- LOC109236808
- LOC109228561
- LOC109216892
- LOC109215913
- LOC109234108
- LOC109235680
- LOC109234914
- LOC109215327
- LOC109212152
- LOC109226495
- LOC109232973
- LOC109243606 (uncharacterized LOC109243606)
- LOC109212869
- LOC109243249
- LOC109228304
- LOC109211216
- LOC109223627
- LOC109242960
- LOC109234556
- LOC109206129
- LOC109223751
- LOC109227389
- LOC109210982
- LOC109232137
- LOC109242977
- LOC109217879
- LOC109236238 (protein GAST1-like)
- LOC109227434
- LOC109233259
- LOC109224832
- LOC109241102
- LOC109215768 (O-acyltransferase WSD1-like)
- LOC109207254
- LOC109206719
- LOC109212116
- LOC109225445
- LOC109231988
- LOC109210581
- LOC109210743
- LOC109228945
- LOC109210282
- LOC109223728
- LOC109205898
- LOC109242494
- LOC109207431
- LOC109219914 (2-Cys peroxiredoxin BAS1, chloroplastic)
- LOC109225308
- LOC109231947
- LOC109221438
- LOC109216464
- LOC109236274 (uncharacterized LOC109236274)
- LOC109212935
- LOC109211025 (60S ribosomal protein L38)
- LOC109225218
- LOC109235285
- LOC109209476
- LOC109218056
- LOC109208510
- LOC109239675
- LOC109242910
- LOC109242698
- LOC109225788
- LOC109231037
- LOC109237853
- LOC109223614
- LOC109244767 (3-ketoacyl-CoA synthase 6-like)
- LOC109233217
- LOC109243753
- LOC109231210
- LOC109219112
- LOC109216404
- LOC109229737
- LOC109220928
- LOC109230846
- LOC109207103
- LOC109217382
- LOC109205125 (suberization-associated anionic peroxidase-like)
- LOC109214038
- LOC109205626
- LOC109218086
- LOC109236661
- LOC109234269
- LOC109212753
- LOC109215050
- LOC109219654
- LOC109233434
- LOC109231065
- LOC109233348
- LOC109223600
- LOC109232133
- LOC109214895
- LOC109228524 (uncharacterized LOC109228524)
- LOC109214117
- LOC109226772
- LOC109213896
- A4A49_39178
- LOC109219036
- LOC109223181
- LOC109225843
- LOC109239554
- LOC109226606
- LOC109227339
- LOC109215477
- LOC109227517
- LOC109221531 (ribulose bisphosphate carboxylase small chain S41, chloroplastic-like)
- LOC109240337
- LOC109232308
- LOC109240554
- LOC109209897
- LOC109228596
- LOC109224941
- LOC109215448
- LOC109227242 (uncharacterized LOC109227242)
- LOC109238232
- LOC109232150
- LOC109237988
- LOC109233069
- LOC109216812
- LOC109240444
- LOC109232204
- LOC109206494
- LOC109225886 (thioredoxin-like 1-2, chloroplastic)
- LOC109212438
- LOC109209412
- LOC109206231
- LOC109210710
- LOC109232347
- LOC109241184
- LOC109242305
- LOC109244388
- LOC109233313
- LOC109211680
- LOC109224788
- LOC109240258
- LOC109233094
- LOC109211820
- LOC109231376
- LOC109236328
- LOC109226947
- LOC109229293
- LOC109229735
- LOC109242045
- LOC109236899
- LOC109210975
- LOC109244050
- LOC109229489
- LOC109216422 (chaperone protein dnaJ 20, chloroplastic-like)
- LOC109214557 (homeobox-leucine zipper protein ATHB-6-like)
- LOC109205289
- LOC109212220 (dynein light chain LC6, flagellar outer arm)
- LOC109226583
- LOC109229595
- LOC109209235 (shikimate O-hydroxycinnamoyltransferase-like)
- LOC109228934 (prosaposin-like)
- LOC109220331
- LOC109233117
- LOC109219606 (protein CURVATURE THYLAKOID 1B, chloroplastic)
- LOC109223546
- LOC109225163
- LOC109228938
- LOC109207490
- LOC109244109
- LOC109211640
- LOC109207081 (chloroplast stem-loop binding protein of 41 kDa a, chloroplastic)
- LOC109207148 (GDP-L-galactose phosphorylase 1-like)
- LOC109208829
- LOC109219373
- LOC109217755
- LOC109216006
- LOC109237232 (30S ribosomal protein 2, chloroplastic)
- LOC109219788
- LOC109212459
- LOC109241670
- LOC109208216
- LOC109213474 (50S ribosomal protein L13, chloroplastic)
- LOC109242071
- LOC109211231
- LOC109232068
- LOC109242752
- LOC109233044
- LOC109232427
- LOC109237744
- LOC109205651
- LOC109243119
- LOC109218833 (probable galactinol--sucrose galactosyltransferase 2)
- LOC109239163
- LOC109236732
- LOC109209364
- LOC109215699
- LOC109210368
- A4A49_22363
- LOC109217524
- LOC109240164
- LOC109227059
- LOC109218852
- LOC109209256
- LOC109208730
- LOC109215982
- LOC109230707
- LOC109212715
- LOC109208839
- LOC109224852
- LOC109226649
- LOC109229155
- LOC109228955
- LOC109220969
- A4A49_21453
- LOC109209931
- LOC109227358 (protein CURVATURE THYLAKOID 1C, chloroplastic)
- LOC109219852
- LOC109241084
- LOC109217713 (cinnamoyl-CoA reductase-like SNL6)
- LOC109244971
- LOC109236897
- LOC109219735
- LOC109217673 (protease Do-like 1, chloroplastic)
- LOC109224394
- LOC109217829
- LOC109231462
- LOC109219784
- LOC109229573
- LOC109238954
- LOC109235675 (carbonic anhydrase 2-like)
- LOC109239041
- LOC109224858
- LOC109219006 (ubiquitin-conjugating enzyme E2 10)
- LOC109227441
- LOC109205805 (CCG-binding protein 1)
- LOC109216866
- LOC109205514
- LOC109242157
- LOC109211494
- LOC109228897
- LOC109214065
- A4A49_23866
- LOC109242429
- LOC109219140
- LOC109214882
- LOC109228723
- LOC109244641 (methionine gamma-lyase-like)
- LOC109230807
- LOC109210329
- LOC109211389
- LOC109238923
- LOC109223567
- LOC109231963
- LOC109236408
- LOC109214927
- LOC109237123
- LOC109213758
- LOC109223655
- LOC109239857
- LOC109213177
- LOC109208503
- LOC109208410
- LOC109234038
- LOC109220382
- LOC109242032
- LOC109208147
- LOC109228870
- LOC109231155
- LOC109211146
- LOC109226528
- LOC109228972 (50S ribosomal protein L34, chloroplastic)
- LOC109229605
- LOC109241086
- LOC109235549
- LOC109242714
- LOC109223658
- LOC109232058
- LOC109219881
- LOC109207983
- LOC109216329
- LOC109233277
- LOC109211828
- PPH1
- LOC109209329
- LOC109215943
- LOC109232407
- LOC109235326
- LOC109205844
- LOC109205110
- LOC109231093
- LOC109237023
- LOC109223933 (uncharacterized LOC109223933)
- LOC109210553
- LOC109243383 (methylecgonone reductase-like)
- LOC109209395
- LOC109244019
- LOC109233161
- LOC109213745
- LOC109208494
- LOC109233327
- LOC109228672
- LOC109242717
- LOC109213364 (50S ribosomal protein L10, chloroplastic)
- LOC109234621 (xylose isomerase)
- LOC109214341
- LOC109208084
- LOC109206782
- LOC109225511
- LOC109243253
- LOC109237191
- LOC109216683
- A4A49_57427
- LOC109208434
- LOC109237140
- LOC109206521
- LOC109240691
- LOC109234058
- LOC109244904
- LOC109244367 (uncharacterized LOC109244367)
- LOC109239496
- LOC109235573
- LOC109223980
- LOC109223900
- LOC109215519
- LOC109225825
- LOC109243597 (uncharacterized LOC109243597)
- LOC109216919
- LOC109245062
- LOC109223262
- LOC109234526
- LOC109214153
- LOC109243251
- LOC109223217
- LOC109226892
- LOC109214392
- LOC109209559 (pleckstrin homology domain-containing protein 1-like)
- LOC109220448
- LOC109218873
- LOC109237905
- LOC109233223
- LOC109207241
- LOC109218072
- LOC109237245
- LOC109220842
- LOC109216518
- LOC109229615
- LOC109207557
- LOC109212410
- LOC109211368
- LOC109209572
- LOC109242941
- LOC109209344
- LOC109227192
- LOC109221586
- LOC109214544
- LOC109235699
- LOC109225872 (protein NRT1/ PTR FAMILY 7.3-like)
- LOC109209442
- LOC109233360
- LOC109218557
- LOC109223958
- LOC109214931
- LOC109227362
- LOC109212851 (aquaporin PIP2-7)
- LOC109217366 (uncharacterized LOC109217366)
- LOC109231282
- LOC109225796
- LOC109205522 (fructose-1,6-bisphosphatase, cytosolic)
- LOC109233089
- LOC109217211
- LOC109220054
- LOC109225749
- LOC109232371
- LOC109231107
- LOC109205668
- LOC109215479
- A4A49_26701
- LOC109231857 (non-specific lipid-transfer protein 1-like)
- LOC109207418
- LOC109209471
- LOC109243503
- LOC109213042
- LOC109225887
- LOC109227127
- LOC109235367
- LOC109230783
- LOC109237349
- LOC109214046
- LOC109231966
- LOC109208606
- LOC109219680
- LOC109223506
- LOC109220163
- LOC109228622
- LOC109235546
- LOC109227257
- LOC109219824
- LOC109230500
- LOC109209842
- A4A49_19477
- LOC109234048
- LOC109223648
- LOC109210601
- LOC109210210
- LOC109223190
- LOC109206737
- LOC109223503 (uncharacterized LOC109223503)
- LOC109241374
- LOC109236451
- LOC109235405
- LOC109236988
- LOC109225466
- LOC109236741
- LOC109214797
- LOC109241106
- LOC109225706
- LOC109205133
- LOC109235637
- LOC109213529
- LOC109218742 (protein SPIRAL1-like 1)
- LOC109229345 (uncharacterized LOC109229345)
- LOC109240553
- LOC109234301
- LOC109238298
- LOC109225041
- LOC109219242
- LOC109206604
- LOC109230421
- LOC109215423
- LOC109237253
- LOC109208370
- LOC109223511
- LOC109230799
- LOC109209612
- LOC109219034
- LOC109225004
- LOC109216295
- LOC109231267
- LOC109235160
- LOC109226682
- LOC109234205
- LOC109205909 (cellulose synthase-like protein H1)
- LOC109209566
- LOC109217869 (50S ribosomal protein L11, chloroplastic)
- LOC109211875
- LOC109237876 (50S ribosomal protein L29, chloroplastic-like)
- LOC109220581
- LOC109217715
- LOC109242873
- LOC109213019
- LOC109231032
- LOC109210409
- LOC109238571 (mannose-1-phosphate guanylyltransferase 1)
- LOC109227465
- LOC109218354
- LOC109205853
- LOC109210386
- LOC109228757
- LOC109226370
- LOC109244473
- LOC109237937 (uncharacterized LOC109237937)
- LOC109241492 (glycine-rich RNA-binding protein 4, mitochondrial-like)
- LOC109209309
- LOC109208402
- LOC109215975
- LOC109242994
- LOC109229951 (long chain acyl-CoA synthetase 1-like)
- LOC109215246
- LOC109206989 (myb-related protein 305-like)
- LOC109225544
- LOC109238748
- LOC109232226
- LOC109206223
- LOC109215599 (aquaporin PIP2-7-like)
- LOC109207973
- LOC109221567 (uncharacterized LOC109221567)
- LOC109216241
- LOC109231196
- LOC109238596
- LOC109221324
- LOC109238909
- LOC109234984
- LOC109229632
- LOC109212546
- LOC109209949
- LOC109208015
- LOC109223973
- LOC109224877
- LOC109229056
- LOC109216810
- LOC109212818
- LOC109224913
- LOC109228339
- LOC109232335 (auxin-responsive protein IAA7-like)
- LOC109243491
- LOC109206769 (uncharacterized LOC109206769)
- LOC109208862
- LOC109206348 (vegetative cell wall protein gp1)
- LOC109212068
- LOC109213290
- LOC109229385 (60S ribosomal protein L4-like)
- LOC109214958 (early light-induced protein, chloroplastic-like)
- A4A49_29258
- LOC109240445
- LOC109216053
- LOC109215765
- FAP1_1
- LOC109229196
- LOC109211738
- LOC109226286
- LOC109232775
- A4A49_37135
- LOC109213164
- LOC109231105
- LOC109209861 (uncharacterized LOC109209861)
- LOC109221149
- LOC109219964
- LOC109205713
- LOC109243994 (random slug protein 5-like)
- LOC109244845
- LOC109219966
- LOC109216095
- LOC109244734
- LOC109211457
- LOC109207632
- LOC109212066
- LOC109218453 (probable esterase KAI2)
- LOC109214132
- LOC109229212
- LOC109210418 (dehydrin DHN1-like)
- LOC109223736
- LOC109225439
- LOC109235296
